# JUNB (JunB proto-oncogene, AP-1 transcription factor subunit)

Organism: Homo sapiens
Source: OmniPath curated transcription factor targets

Targets, with the resources that list them (132):
- ABCB4 (ATP binding cassette subfamily B member 4): ENCODE-distal
- ADH1B (alcohol dehydrogenase 1B (class I), beta polypeptide): ENCODE-distal
- ADH6 (alcohol dehydrogenase 6 (class V)): ENCODE-distal
- AFMID (arylformamidase): ENCODE-distal
- AIFM3 (AIF family member 3): ENCODE-distal
- AKR1C1 (aldo-keto reductase family 1 member C1): ENCODE-distal
- ALDOC (aldolase, fructose-bisphosphate C): ENCODE-distal
- AOC3 (amine oxidase copper containing 3): ENCODE-distal
- APOH (apolipoprotein H): ENCODE-distal
- APOM (apolipoprotein M): CollecTRI, DoRothEA, ExTRI, NTNU.Curated, TRRUST; PMID 21454713
- ARHGEF10L (Rho guanine nucleotide exchange factor 10 like): ENCODE-distal
- ASPSCR1 (ASPSCR1 tether for SLC2A4, UBX domain containing): ENCODE-distal
- ATP8B1 (ATPase phospholipid transporting 8B1): ENCODE-distal
- BPIFB2 (BPI fold containing family B member 2): ENCODE-distal
- BRCA1 (BRCA1 DNA repair associated): ENCODE-distal
- CA5A (carbonic anhydrase 5A): ENCODE-distal
- CCDC183 (coiled-coil domain containing 183): ENCODE-distal
- CCL14 (C-C motif chemokine ligand 14): ENCODE-distal
- CD7 (CD7 molecule): ENCODE-distal
- CD82 (CD82 molecule): CollecTRI, DoRothEA, ExTRI, TRRUST; PMID 15580298, 21454613
- CDKN1A (cyclin dependent kinase inhibitor 1A): ARACNe-GTEx, CollecTRI, DoRothEA, ExTRI, NTNU.Curated, TRRUST; PMID 10506225
- CDKN2A (cyclin dependent kinase inhibitor 2A): CollecTRI, DoRothEA, DoRothEA-A, ExTRI, GEREDB, HTRI, HTRIdb, NTNU.Curated, TRRUST; PMID 10856241, 16966326, 17370299, 19340300
- CEMIP (cell migration inducing hyaluronidase 1): ENCODE-distal
- CLU (clusterin): CollecTRI, DoRothEA, DoRothEA-A, ExTRI, HTRI, HTRIdb, NTNU.Curated, TRRUST; PMID 10406964
- CPN2 (carboxypeptidase N subunit 2): ENCODE-distal
- CTNNA1 (catenin alpha 1): ENCODE-distal
- CTSH (cathepsin H): ENCODE-distal
- DLK1 (delta like non-canonical Notch ligand 1): ENCODE-distal
- DNAJB4 (DnaJ heat shock protein family (Hsp40) member B4): CollecTRI, DoRothEA, HTRI, HTRIdb; PMID 17510411
- DPEP1 (dipeptidase 1): ENCODE-distal
- EBI3 (Epstein-Barr virus induced 3): ENCODE-distal
- ECD (ecdysoneless cell cycle regulator): ENCODE-distal
- ECE1 (endothelin converting enzyme 1): ENCODE-distal
- EDN1 (endothelin 1): ENCODE-distal
- EGFR (epidermal growth factor receptor): CollecTRI, DoRothEA, ExTRI, HOCOMOCO, TRRUST; PMID 10803405, 23455325
- ELOVL2 (ELOVL fatty acid elongase 2): ENCODE-distal
- EML4 (EMAP like 4): ENCODE-distal
- EPHB2 (EPH receptor B2): KEGG
- ERBB3 (erb-b2 receptor tyrosine kinase 3): ENCODE-distal
- ETFB (electron transfer flavoprotein subunit beta): ENCODE-distal
- ETV4 (ETS variant transcription factor 4): ENCODE-distal
- FABP1 (fatty acid binding protein 1): ENCODE-distal
- FABP3 (fatty acid binding protein 3): ENCODE-distal
- FAXDC2 (fatty acid hydroxylase domain containing 2): ENCODE-distal
- FGL1 (fibrinogen like 1): ENCODE-distal
- FMO5 (flavin containing dimethylaniline monoxygenase 5): ENCODE-distal
- FOXA2 (forkhead box A2): ENCODE-distal
- FOXF1 (forkhead box F1): ENCODE-distal
- FUT6 (fucosyltransferase 6): ENCODE-distal
- G6PC1 (glucose-6-phosphatase catalytic subunit 1): ENCODE-distal
- GJA4 (gap junction protein alpha 4): ENCODE-distal
- GPRC5C (G protein-coupled receptor class C group 5 member C): ENCODE-distal
- GPX2 (glutathione peroxidase 2): ENCODE-distal
- GSDMB (gasdermin B): ENCODE-distal
- GSK3B (glycogen synthase kinase 3 beta): KEGG
- HLF (HLF transcription factor, PAR bZIP family member): ENCODE-distal
- HNMT (histamine N-methyltransferase): ENCODE-distal
- HOXD1 (homeobox D1): ENCODE-distal
- IGSF1 (immunoglobulin superfamily member 1): ENCODE-distal
- IL1B (interleukin 1 beta): ARACNe-GTEx, CollecTRI, DoRothEA, TRRUST; PMID 11306276
- IL1RN (interleukin 1 receptor antagonist): ENCODE-distal
- IL3 (interleukin 3): CollecTRI, CytReg, DoRothEA, TRRUST; PMID 8228815, 8704203
- IL4 (interleukin 4): CollecTRI, CytReg, DoRothEA, ExTRI, SIGNOR, TRRUST; PMID 18424718, 19881507, 21454593, 21799768, 25861992, 9889198
- INSIG2 (insulin induced gene 2): ENCODE-distal
- ISM2 (isthmin 2): ENCODE-distal
- ITGB1BP1 (integrin subunit beta 1 binding protein 1): ENCODE-distal
- ITIH2 (inter-alpha-trypsin inhibitor heavy chain 2): ENCODE-distal
- ITPR1 (inositol 1,4,5-trisphosphate receptor type 1): DoRothEA, ENCODE-distal, ReMap
- ITPRID2 (ITPR interacting domain containing 2): ENCODE-distal
- IVL (involucrin): CollecTRI, DoRothEA, ExTRI, GEREDB, NTNU.Curated, RegNetwork, TRED, TRRUST; PMID 15790882, 17882273, 21966511, 7759510
- KLF1 (KLF transcription factor 1): ENCODE-distal
- KLK8 (kallikrein related peptidase 8): ENCODE-distal
- LCN15 (lipocalin 15): ENCODE-distal
- LEAP2 (liver enriched antimicrobial peptide 2): ENCODE-distal
- LGR5 (leucine rich repeat containing G protein-coupled receptor 5): ENCODE-distal
- LIPC (lipase C, hepatic type): ENCODE-distal
- LORICRIN (loricrin cornified envelope precursor protein): CollecTRI, DoRothEA, ExTRI, GEREDB, TRRUST; PMID 12200429
- LRPPRC (leucine rich pentatricopeptide repeat containing): ENCODE-distal
- LRRC32 (leucine rich repeat containing 32): ENCODE-distal
- LY86 (lymphocyte antigen 86): ENCODE-distal
- LYZ (lysozyme): ENCODE-distal
- MAN1C1 (mannosidase alpha class 1C member 1): ENCODE-distal
- MBNL3 (muscleblind like splicing regulator 3): ENCODE-distal
- MMP2 (matrix metallopeptidase 2): CollecTRI, DoRothEA, ExTRI, HTRI, HTRIdb, NTNU.Curated; PMID 16699069, 19289495, 19944019
- MOGAT2 (monoacylglycerol O-acyltransferase 2): ENCODE-distal
- MRGPRF (MAS related GPR family member F): ENCODE-distal
- MT-CO2 (mitochondrially encoded cytochrome c oxidase II): DoRothEA, HTRIdb; PMID 9620167
- MTOR (mechanistic target of rapamycin kinase): KEGG
- MTTP (microsomal triglyceride transfer protein): ENCODE-distal
- MYO7A (myosin VIIA): ENCODE-distal
- NEK3 (NIMA related kinase 3): ENCODE-distal
- NEK6 (NIMA related kinase 6): DoRothEA, ENCODE-distal, ReMap
- NOP53 (NOP53 ribosome biogenesis factor): ENCODE-distal
- NOTUM (notum, palmitoleoyl-protein carboxylesterase): ENCODE-distal
- NQO1 (NAD(P)H quinone dehydrogenase 1): CollecTRI, DoRothEA, ExTRI, GEREDB, NTNU.Curated, TRRUST; PMID 11035254
- NR0B2 (nuclear receptor subfamily 0 group B member 2): ENCODE-distal
- OPA1 (OPA1 mitochondrial dynamin like GTPase): ENCODE-distal
- PCMT1 (protein-L-isoaspartate (D-aspartate) O-methyltransferase): ENCODE-distal
- PDGFRB (platelet derived growth factor receptor beta): ENCODE-distal
- PIGZ (phosphatidylinositol glycan anchor biosynthesis class Z (Gwada blood group)): ENCODE-distal
- PLAUR (plasminogen activator, urokinase receptor): PAZAR; PMID 9674706
- PRMT1 (protein arginine methyltransferase 1): ENCODE-distal
- PRR15L (proline rich 15 like): ENCODE-distal
- PTGS1 (prostaglandin-endoperoxide synthase 1): ENCODE-distal
- PTGS2 (prostaglandin-endoperoxide synthase 2): ARACNe-GTEx, CollecTRI, DoRothEA, DoRothEA-A, HTRI, HTRIdb, TRRUST; PMID 9620167
- PTPN7 (protein tyrosine phosphatase non-receptor type 7): ENCODE-distal
- QSOX1 (quiescin sulfhydryl oxidase 1): ENCODE-distal
- RABL6 (RAB, member RAS oncogene family like 6): ENCODE-distal
- RBPJ (recombination signal binding protein for immunoglobulin kappa J region): DoRothEA, ENCODE-distal, ReMap
- RHBDL1 (rhomboid like 1): ENCODE-distal
- RHBG (Rh family B glycoprotein): ENCODE-distal
- SEMA3A (semaphorin 3A): ENCODE-distal
- SERPIND1 (serpin family D member 1): ENCODE-distal
- SFTPD (surfactant protein D): CollecTRI, DoRothEA, TRRUST; PMID 10915785
- SGK1 (serum/glucocorticoid regulated kinase 1): ENCODE-distal
- SLC2A5 (solute carrier family 2 member 5): ENCODE-distal
- SLC39A5 (solute carrier family 39 member 5): ENCODE-distal
- SLC40A1 (solute carrier family 40 member 1): ENCODE-distal
- SMAD4 (SMAD family member 4): CollecTRI, DoRothEA, TRRUST; PMID 11854297
- SOAT2 (sterol O-acyltransferase 2): ENCODE-distal
- STAT5A (signal transducer and activator of transcription 5A): ENCODE-distal
- SULT1A4 (sulfotransferase family 1A member 4): ENCODE-distal
- SULT2A1 (sulfotransferase family 2A member 1): ENCODE-distal
- TCF12 (transcription factor 12): DoRothEA, ENCODE-distal, ReMap
- TESC (tescalcin): ENCODE-distal
- TMEM37 (transmembrane protein 37): ENCODE-distal
- TRIM50 (tripartite motif containing 50): ENCODE-distal
- TTR (transthyretin): ENCODE-distal
- UBXN11 (UBX domain protein 11): ENCODE-distal
- USP20 (ubiquitin specific peptidase 20): ENCODE-distal
- VIP (vasoactive intestinal peptide): PAZAR; PMID 10464293
- WFDC1 (WAP four-disulfide core domain 1): ENCODE-distal
